A biochemical reaction

Equation
ATP + L-Arginine <=> ADP + L-Arginine phosphate

Compounds
- ATP (C00002, C10H16N5O13P3)
- ADP (C00008, C10H15N5O10P2)
- L-Arginine (C00062, C6H14N4O2)
- L-Arginine phosphate (C05945, C6H15N4O5P)

Substrate-product pairs
- ATP / ADP (RC00002)
- L-Arginine / L-Arginine phosphate (RC00203)

Pathways
- Arginine and proline metabolism (map00330)

This reaction is ATP:L-arginine Nomega-phosphotransferase.
KEGG reaction R00554

Enzymes
- arginine kinase (EC 2.7.3.3)

Orthologs
- arginine kinase (K00934)

Cross-references
- RHEA: 22943
